Organism: Persephonella marina (strain DSM 14350 / EX-H1)

Member: Elongation factor P, gene efp (PERMA_1082), UniProt C0QQC2
  Location: Cytoplasm
  Function: Involved in peptide bond synthesis. Stimulates efficient translation and peptide-bond synthesis on native or reconstituted 70S ribosomes in vitro. Probably functions indirectly by altering the affinity of the ribosome for aminoacyl-tRNA, thus increasing their reactivity as acceptors for peptidyl transferase.
  Evidence for the pathway: by sequence model

Pathway: polypeptide chain elongation (protein biosynthesis) in Persephonella marina (strain DSM 14350 / EX-H1).
